MNXR193829: reaction in the MetaNetX namespace

Reaction: an [arsenite methyltransferase] (MNXM1134002) + dimethylarsinous acid (MNXM17303) = a dimethylarsenite-[arsenite methyltransferase] (MNXM1134297) + H2O (WATER)
Mass and charge balanced.
Compounds:
- an [arsenite methyltransferase] (MNXM1134002; metacycM:Arsenite-methyltransferases), C9H15N3O6S3*6, charge 0, SMILES [*]N[C@@H](CS)C(=O)O[*].[*]N[C@@H](CS)C(=O)O[*].[*]N[C@@H](CS)C(=O)O[*]
- dimethylarsinous acid (MNXM17303; chebi:23808), C2H7AsO, charge 0, SMILES C[As](C)O
- a dimethylarsenite-[arsenite methyltransferase] (MNXM1134297; metacycM:Dimethylarsenite-Arsenite-Methyltranferase), C11H20AsN3O6S3*6, charge 0, SMILES [*]N[C@@H](CS)C(=O)O[*].[*]N[C@@H](CS)C(=O)O[*].[*]N[C@@H](CS[As](C)C)C(=O)O[*]
- H2O (WATER; mnx:WATER), H2O, charge 0, SMILES [H]O[H]

The same reaction in each source database:
- MetaCyc RXN-22335: a dimethylarsenite-[arsenite methyltransferase] + H2O => dimethylarsinous acid + an [arsenite methyltransferase]
